Possible Homo sapiens genes, matched automatically to the figure's text: TNF, PPARG, PGR, HTR2C, TSPO, NF2, PLAUR, RFK

Caption: Closer examination of all drugs and pathways associated with the gene TNF. Any drug, gene, or pathway not associated with this gene are greyed out and made transparent.
Paper: DRUGPATH: The Drug Gene Pathway Meta-Database. Rajeev Jaundoo, et al. Int J Mol Sci. 2020 May;21(9):3171. PMC7246871, F5
Pathway figure: Closer examination of all drugs and pathways associated with the gene TNF
